# Benfotiamine (JAN/INN)
KEGG drug D01255
Also called: Biotamin (TN)

[Properties]
Formula: C19H23N4O6PS
Exact mass: 466.1076
Mol weight: 466.45

[Efficacy]
Supplement (vitamin B1)

[Classification]
Anatomical Therapeutic Chemical (ATC) classification > A ALIMENTARY TRACT AND METABOLISM > A11 VITAMINS > A11D VITAMIN B1, PLAIN AND IN COMBINATION WITH VITAMIN B6 AND B12 > A11DA Vitamin B1, plain > A11DA03 Benfotiamine
Therapeutic category of drugs in Japan > 3  Agents affecting metabolism > 31  Vitamins > 312  Vitamin B1 preparations > 3122  Vitamin B1 derivatives
Classification of Japanese OTC drugs > Nourishing tonics and health supplements > 35 Vitamin B1 based drugs
Classification of Japanese OTC drugs > Nourishing tonics and health supplements > 42 Vitamin B1B6B12 based drugs
Classification of Japanese OTC drugs > Nourishing tonics and health supplements > 43 Vitamin containing supplements
Risk category of Japanese OTC drugs > Third-class OTC drugs > Inorganic and organic chemicals > Benfotiamine

[Comment]
Vitamin B1 derivative
Therapeutic category: 3122
ATC code: A11DA03
Product: D01255<JP>
Product (mixture): D04911<JP>

[Cross-references]
CAS: 22457-89-2
PubChem: 7848318
ChEBI: 41039
LigandBox: D01255
J-GLOBAL: J3.153D
